A compound

Properties
  Formula: C16H23NO
  Exact mass: 245.1780
  Mol weight: 245.36

Classification
  Narcotics and psychotropics in Japan [br08308.html] > Narcotics by Cabinet Order Article 1 (163 substances)

This compound is alpha-Pyrrolidinoisohexaphenone.
KEGG compound C22829
Also called: alpha-Pihp; 4-Methyl-1-phenyl-2-(pyrrolidin-1-yl)pentan-1-one

Cross-references
  CAS: 2181620-71-1
  PubChem: 497620184
